BCL2L1 (Bcl-2-like protein 1, BCL2L1, UniProt Q07817)

Organism: Homo sapiens

Function:
Potent inhibitor of cell death. Inhibits activation of caspases. Appears to regulate cell death by blocking the voltage-dependent anion channel (VDAC) by binding to it and preventing the release of the caspase activator, CYC1, from the mitochondrial membrane. Also acts as a regulator of G2 checkpoint and progression to cytokinesis during mitosis.

Reactions it takes part in:
Bcl2-associated agonist of cell death => BCL2L1